MNXR133693: glucose oxidase

Reaction: Reduced acceptor + D-glucono-1,5-lactone = beta-D-glucose + Acceptor
Not balanced or not checked.
Compounds:
- Reduced acceptor (MNXM1102420; sabiorkM:3063)
- D-glucono-1,5-lactone (MNXM1369177; chebi:16217), C6H10O6, charge 0, SMILES O=C1O[C@H](CO)[C@@H](O)[C@H](O)[C@H]1O
- beta-D-glucose (MNXM1364060; chebi:15903), C6H12O6, charge 0, SMILES OC[C@H]1O[C@@H](O)[C@H](O)[C@@H](O)[C@@H]1O
- Acceptor (MNXM8975; keggC:C00028)
EC numbers: 1.1.3.4 (glucose oxidase)

The same reaction in each source database:
- SABIO-RK 8113: beta-D-Glucose + Acceptor = D-Glucono-1,5-lactone + Reduced acceptor
